Curated chemical-gene interactions, Comparative Toxicogenomics Database (part 13 of 14)
Organism: Mus musculus

- [the compound binds to and results in increased activity of PPARA protein] which results in increased expression of SYT8 mRNA (PMID 19710929)
- [the compound binds to and results in increased activity of PPARA protein] which results in increased expression of SYT9 mRNA (PMID 19710929)
- [the compound binds to and results in increased activity of PPARA protein] which results in increased expression of TACC2 mRNA (PMID 19710929)
- [the compound binds to and results in increased activity of PPARA protein] which results in increased expression of TANC2 mRNA (PMID 19710929)
- [the compound binds to and results in increased activity of PPARA protein] which results in increased expression of TAPT1 mRNA (PMID 19710929)
- [the compound binds to and results in increased activity of PPARA protein] which results in increased expression of TBC1D10B mRNA (PMID 19710929)
- [the compound binds to and results in increased activity of PPARA protein] which results in increased expression of TCEAL1 mRNA (PMID 19710929)
- [the compound binds to and results in increased activity of PPARA protein] which results in increased expression of TCHP mRNA (PMID 19710929)
- [the compound binds to and results in increased activity of PPARA protein] which results in increased expression of TCOF1 mRNA (PMID 19710929)
- [the compound binds to and results in increased activity of PPARA protein] which results in increased expression of TECPR1 mRNA (PMID 19710929)
- [the compound binds to and results in increased activity of PPARA protein] which results in increased expression of TECTB mRNA (PMID 19710929)
- [the compound binds to and results in increased activity of PPARA protein] which results in increased expression of TEKT5 mRNA (PMID 19710929)
- [the compound binds to and results in increased activity of PPARA protein] which results in increased expression of TENM3 mRNA (PMID 19710929)
- [the compound binds to and results in increased activity of PPARA protein] which results in increased expression of TFEC mRNA (PMID 19710929)
- [the compound binds to and results in increased activity of PPARA protein] which results in increased expression of TIMM9 mRNA (PMID 19710929)
- [the compound binds to and results in increased activity of PPARA protein] which results in increased expression of TINAGL1 mRNA (PMID 19710929)
- [the compound binds to and results in increased activity of PPARA protein] which results in increased expression of TIRAP mRNA (PMID 19710929)
- [the compound binds to and results in increased activity of PPARA protein] which results in increased expression of TMCC3 mRNA (PMID 19710929)
- [the compound binds to and results in increased activity of PPARA protein] which results in increased expression of TMEM131 mRNA (PMID 19710929)
- [the compound binds to and results in increased activity of PPARA protein] which results in increased expression of TMEM144 mRNA (PMID 19710929)
- [the compound binds to and results in increased activity of PPARA protein] which results in increased expression of TMEM171 mRNA (PMID 19710929)
- [the compound binds to and results in increased activity of PPARA protein] which results in increased expression of TMEM184A mRNA (PMID 19710929)
- [the compound binds to and results in increased activity of PPARA protein] which results in increased expression of TMEM47 mRNA (PMID 19710929)
- [the compound binds to and results in increased activity of PPARA protein] which results in increased expression of TMEM64 mRNA (PMID 19710929)
- [the compound binds to and results in increased activity of PPARA protein] which results in increased expression of TMT1B mRNA (PMID 19710929)
- [the compound binds to and results in increased activity of PPARA protein] which results in increased expression of TMTC2 mRNA (PMID 19710929)
- [the compound binds to and results in increased activity of PPARA protein] which results in increased expression of TNFAIP2 mRNA (PMID 19710929)
- [the compound binds to and results in increased activity of PPARA protein] which results in increased expression of TNIP1 mRNA (PMID 19710929)
- [the compound binds to and results in increased activity of PPARA protein] which results in increased expression of TNS2 mRNA (PMID 19710929)
- [the compound binds to and results in increased activity of PPARA protein] which results in increased expression of TRIB3 mRNA (PMID 19710929)
- [the compound binds to and results in increased activity of PPARA protein] which results in increased expression of TRIM39 mRNA (PMID 19710929)
- [the compound binds to and results in increased activity of PPARA protein] which results in increased expression of TRIM47 mRNA (PMID 19710929)
- [the compound binds to and results in increased activity of PPARA protein] which results in increased expression of TRIM6 mRNA (PMID 19710929)
- [the compound binds to and results in increased activity of PPARA protein] which results in increased expression of TRIM7 mRNA (PMID 19710929)
- [the compound binds to and results in increased activity of PPARA protein] which results in increased expression of TRMT61A mRNA (PMID 19710929)
- [the compound binds to and results in increased activity of PPARA protein] which results in increased expression of TRPV2 mRNA (PMID 19710929)
- [the compound binds to and results in increased activity of PPARA protein] which results in increased expression of TSEN54 mRNA (PMID 19710929)
- [the compound binds to and results in increased activity of PPARA protein] which results in increased expression of TSR1 mRNA (PMID 19710929)
- [the compound binds to and results in increased activity of PPARA protein] which results in increased expression of TSTD2 mRNA (PMID 19710929)
- [the compound binds to and results in increased activity of PPARA protein] which results in increased expression of TTL mRNA (PMID 19710929)
- [the compound binds to and results in increased activity of PPARA protein] which results in increased expression of UBASH3A mRNA (PMID 19710929)
- [the compound binds to and results in increased activity of PPARA protein] which results in increased expression of UBE2D1 mRNA (PMID 19710929)
- [the compound binds to and results in increased activity of PPARA protein] which results in increased expression of UBE2Z mRNA (PMID 19710929)
- [the compound binds to and results in increased activity of PPARA protein] which results in increased expression of UBR5 mRNA (PMID 19710929)
- [the compound binds to and results in increased activity of PPARA protein] which results in increased expression of UCP2 mRNA (PMID 19710929)
- [the compound binds to and results in increased activity of PPARA protein] which results in increased expression of UNC13D mRNA (PMID 19710929)
- [the compound binds to and results in increased activity of PPARA protein] which results in increased expression of URB2 mRNA (PMID 19710929)
- [the compound binds to and results in increased activity of PPARA protein] which results in increased expression of USP10 mRNA (PMID 19710929)
- [the compound binds to and results in increased activity of PPARA protein] which results in increased expression of USP21 mRNA (PMID 19710929)
- [the compound binds to and results in increased activity of PPARA protein] which results in increased expression of USP36 mRNA (PMID 19710929)
- [the compound binds to and results in increased activity of PPARA protein] which results in increased expression of UTS2 mRNA (PMID 19710929)
- [the compound binds to and results in increased activity of PPARA protein] which results in increased expression of WAS mRNA (PMID 19710929)
- [the compound binds to and results in increased activity of PPARA protein] which results in increased expression of WDR73 mRNA (PMID 19710929)
- [the compound binds to and results in increased activity of PPARA protein] which results in increased expression of WFDC1 mRNA (PMID 19710929)
- [the compound binds to and results in increased activity of PPARA protein] which results in increased expression of WFDC3 mRNA (PMID 19710929)
- [the compound binds to and results in increased activity of PPARA protein] which results in increased expression of WNT8A mRNA (PMID 19710929)
- [the compound binds to and results in increased activity of PPARA protein] which results in increased expression of XPO6 mRNA (PMID 19710929)
- [the compound binds to and results in increased activity of PPARA protein] which results in increased expression of ZAR1 mRNA (PMID 19710929)
- [the compound binds to and results in increased activity of PPARA protein] which results in increased expression of ZBP1 mRNA (PMID 19710929)
- [the compound binds to and results in increased activity of PPARA protein] which results in increased expression of ZBTB17 mRNA (PMID 19710929)
- [the compound binds to and results in increased activity of PPARA protein] which results in increased expression of ZC3H8 mRNA (PMID 19710929)
- [the compound binds to and results in increased activity of PPARA protein] which results in increased expression of ZC3HC1 mRNA (PMID 19710929)
- [the compound binds to and results in increased activity of PPARA protein] which results in increased expression of ZCCHC9 mRNA (PMID 19710929)
- [the compound binds to and results in increased activity of PPARA protein] which results in increased expression of ZDHHC18 mRNA (PMID 19710929)
- [the compound binds to and results in increased activity of PPARA protein] which results in increased expression of ZDHHC5 mRNA (PMID 19710929)
- [the compound binds to and results in increased activity of PPARA protein] which results in increased expression of ZFP235 mRNA (PMID 19710929)
- [the compound binds to and results in increased activity of PPARA protein] which results in increased expression of ZFP276 mRNA (PMID 19710929)
- [the compound binds to and results in increased activity of PPARA protein] which results in increased expression of ZFP385C mRNA (PMID 19710929)
- [the compound binds to and results in increased activity of PPARA protein] which results in increased expression of ZFP446 mRNA (PMID 19710929)
- [the compound binds to and results in increased activity of PPARA protein] which results in increased expression of ZFP574 mRNA (PMID 19710929)
- [the compound binds to and results in increased activity of PPARA protein] which results in increased expression of ZFP605 mRNA (PMID 19710929)
- [the compound binds to and results in increased activity of PPARA protein] which results in increased expression of ZFP672 mRNA (PMID 19710929)
- [the compound binds to and results in increased activity of PPARA protein] which results in increased expression of ZFP746 mRNA (PMID 19710929)
- [the compound binds to and results in increased activity of PPARA protein] which results in increased expression of ZFP770 mRNA (PMID 19710929)
- the compound binds to and results in increased phosphorylation of and results in increased activity of PPARA protein (PMID 20709802)
- [the compound co-treated with PPARA] results in decreased expression of PPP1R3C mRNA (PMID 20813756)
- [the compound co-treated with PPARA] results in decreased expression of PRG4 mRNA (PMID 20813756)
- [the compound co-treated with PPARA] results in decreased expression of PRODH mRNA (PMID 20813756)
- [the compound co-treated with PPARA] results in decreased expression of PROK1 mRNA (PMID 20813756)
- [the compound co-treated with PPARA] results in decreased expression of PROZ mRNA (PMID 20813756)
- [the compound co-treated with PPARA] results in decreased expression of PSMB8 mRNA (PMID 20813756)
- [the compound co-treated with PPARA] results in decreased expression of RABGAP1L mRNA (PMID 20813756)
- [the compound co-treated with PPARA] results in decreased expression of RDH5 mRNA (PMID 20813756)
- [the compound co-treated with PPARA] results in decreased expression of RDX mRNA (PMID 20813756)
- [the compound co-treated with PPARA] results in decreased expression of RGN mRNA (PMID 20813756)
- [the compound co-treated with PPARA] results in decreased expression of RGS3 mRNA (PMID 20813756)
- [the compound co-treated with PPARA] results in decreased expression of RIGI mRNA (PMID 20813756)
- [the compound co-treated with PPARA] results in decreased expression of RPRD1A mRNA (PMID 20813756)
- [the compound co-treated with PPARA] results in decreased expression of RPS24 mRNA (PMID 20813756)
- [the compound co-treated with PPARA] results in decreased expression of S1PR1 mRNA (PMID 20813756)
- [the compound co-treated with PPARA] results in decreased expression of SAA1 mRNA (PMID 20813756)
- [the compound co-treated with PPARA] results in decreased expression of SAA2 mRNA (PMID 20813756)
- [the compound co-treated with PPARA] results in decreased expression of SAA3 mRNA (PMID 20813756)
- [the compound co-treated with PPARA] results in decreased expression of SCNN1A mRNA (PMID 20813756)
- [the compound co-treated with PPARA] results in decreased expression of SCP2 mRNA (PMID 20813756)
- [the compound co-treated with PPARA] results in decreased expression of SDC4 mRNA (PMID 20813756)
- [the compound co-treated with PPARA] results in decreased expression of SELENOP mRNA (PMID 20813756)
- [the compound co-treated with PPARA] results in decreased expression of SERPINA1B mRNA (PMID 20813756)
- [the compound co-treated with PPARA] results in decreased expression of SERPINA1D mRNA (PMID 20813756)
- [the compound co-treated with PPARA] results in decreased expression of SERPINA1E mRNA (PMID 20813756)
- [the compound co-treated with PPARA] results in decreased expression of SERPINA3J mRNA (PMID 20813756)
- [the compound co-treated with PPARA] results in decreased expression of SERPINA3K mRNA (PMID 20813756)
- [the compound co-treated with PPARA] results in decreased expression of SERPINA3M mRNA (PMID 20813756)
- [the compound co-treated with PPARA] results in decreased expression of SERPINA4-PS1 mRNA (PMID 20813756)
- [the compound co-treated with PPARA] results in decreased expression of SERPINF2 mRNA (PMID 20813756)
- [the compound co-treated with PPARA] results in decreased expression of SERPING1 mRNA (PMID 20813756)
- [the compound co-treated with PPARA] results in decreased expression of SLC17A3 mRNA (PMID 20813756)
- [the compound co-treated with PPARA] results in decreased expression of SLC22A7 mRNA (PMID 20813756)
- [the compound co-treated with PPARA] results in decreased expression of SLC2A2 mRNA (PMID 20813756)
- [the compound co-treated with PPARA] results in decreased expression of SLC2A5 mRNA (PMID 20813756)
- [the compound co-treated with PPARA] results in decreased expression of SLC30A10 mRNA (PMID 20813756)
- [the compound co-treated with PPARA] results in decreased expression of SLCO1A1 mRNA (PMID 20813756)
- [the compound co-treated with PPARA] results in decreased expression of SLCO1B2 mRNA (PMID 20813756)
- [the compound co-treated with PPARA] results in decreased expression of SNTG2 mRNA (PMID 20813756)
- [the compound co-treated with PPARA] results in decreased expression of SOSTDC1 mRNA (PMID 20813756)
- [the compound co-treated with PPARA] results in decreased expression of SPNS2 mRNA (PMID 20813756)
- [the compound co-treated with PPARA] results in decreased expression of STAP1 mRNA (PMID 20813756)
- [the compound co-treated with PPARA] results in decreased expression of SULT1A1 mRNA (PMID 20813756)
- [the compound co-treated with PPARA] results in decreased expression of SULT5A1 mRNA (PMID 20813756)
- [the compound co-treated with PPARA] results in decreased expression of TACR2 mRNA (PMID 20813756)
- [the compound co-treated with PPARA] results in decreased expression of TAP1 mRNA (PMID 20813756)
- [the compound co-treated with PPARA] results in decreased expression of THRSP mRNA (PMID 20813756)
- [the compound co-treated with PPARA] results in decreased expression of TRF mRNA (PMID 20813756)
- [the compound co-treated with PPARA] results in decreased expression of TRIM30D mRNA (PMID 20813756)
- [the compound co-treated with PPARA] results in decreased expression of TTR mRNA (PMID 20813756)
- [the compound co-treated with PPARA] results in decreased expression of UGT2A1 mRNA (PMID 20813756)
- [the compound co-treated with PPARA] results in increased expression of PPCS mRNA (PMID 20813756)
- [the compound co-treated with PPARA] results in increased expression of PPM1H mRNA (PMID 20813756)
- [the compound co-treated with PPARA] results in increased expression of PPP2R2D mRNA (PMID 20813756)
- [the compound co-treated with PPARA] results in increased expression of PRKDC mRNA (PMID 20813756)
- [the compound co-treated with PPARA] results in increased expression of PSPH mRNA (PMID 20813756)
- [the compound co-treated with PPARA] results in increased expression of PTGER3 mRNA (PMID 20813756)
- [the compound co-treated with PPARA] results in increased expression of RAB30 mRNA (PMID 20813756)
- [the compound co-treated with PPARA] results in increased expression of RAD18 mRNA (PMID 20813756)
- [the compound co-treated with PPARA] results in increased expression of RAD51 mRNA (PMID 20813756)
- [the compound co-treated with PPARA] results in increased expression of RAD54B mRNA (PMID 20813756)
- [the compound co-treated with PPARA] results in increased expression of RBL1 mRNA (PMID 20813756)
- [the compound co-treated with PPARA] results in increased expression of S100A11 mRNA (PMID 20813756)
- [the compound co-treated with PPARA] results in increased expression of S100G mRNA (PMID 20813756)
- [the compound co-treated with PPARA] results in increased expression of SERINC2 mRNA (PMID 20813756)
- [the compound co-treated with PPARA] results in increased expression of SERPINB12 mRNA (PMID 20813756)
- [the compound co-treated with PPARA] results in increased expression of SERPINE1 mRNA (PMID 20813756)
- [the compound co-treated with PPARA] results in increased expression of SLC22A5 mRNA (PMID 20813756)
- [the compound co-treated with PPARA] results in increased expression of SLC25A4 mRNA (PMID 20813756)
- [the compound co-treated with PPARA] results in increased expression of SLC27A4 mRNA (PMID 20813756)
- [the compound co-treated with PPARA] results in increased expression of SLPI mRNA (PMID 20813756)
- [the compound co-treated with PPARA] results in increased expression of SPC25 mRNA (PMID 20813756)
- [the compound co-treated with PPARA] results in increased expression of SPON2 mRNA (PMID 20813756)
- [the compound co-treated with PPARA] results in increased expression of SPTLC3 mRNA (PMID 20813756)
- [the compound co-treated with PPARA] results in increased expression of STRIP2 mRNA (PMID 20813756)
- [the compound co-treated with PPARA] results in increased expression of SV2C mRNA (PMID 20813756)
- [the compound co-treated with PPARA] results in increased expression of SYCP3 mRNA (PMID 20813756)
- [the compound co-treated with PPARA] results in increased expression of SYNPO mRNA (PMID 20813756)
- [the compound co-treated with PPARA] results in increased expression of TACC2 mRNA (PMID 20813756)
- [the compound co-treated with PPARA] results in increased expression of TINAG mRNA (PMID 20813756)
- [the compound co-treated with PPARA] results in increased expression of TMCC3 mRNA (PMID 20813756)
- [the compound co-treated with PPARA] results in increased expression of TOR3A mRNA (PMID 20813756)
- [the compound co-treated with PPARA] results in increased expression of TRARG1 mRNA (PMID 20813756)
- [the compound co-treated with PPARA] results in increased expression of TUBB2A mRNA (PMID 20813756)
- [the compound co-treated with PPARA] results in increased expression of TUBB5 mRNA (PMID 20813756)
- [the compound co-treated with PPARA] results in increased expression of TUBB6 mRNA (PMID 20813756)
- [the compound co-treated with PPARA] results in increased expression of UAP1L1 mRNA (PMID 20813756)
- [the compound co-treated with PPARA] results in increased expression of UBD mRNA (PMID 20813756)
- [the compound co-treated with PPARA] results in increased expression of UCP2 mRNA (PMID 20813756)
- [the compound co-treated with PPARA] results in increased expression of UHRF1 mRNA (PMID 20813756)
- [the compound co-treated with PPARA] results in increased expression of VLDLR mRNA (PMID 20813756)
- [the compound co-treated with PPARA] results in increased expression of WDR93 mRNA (PMID 20813756)
- [the compound co-treated with PPARA] results in increased expression of ZFP667 mRNA (PMID 20813756)
- [the compound co-treated with PPARA] results in increased expression of ZMYND12 mRNA (PMID 20813756)
- the compound promotes the reaction [PPARA protein binds to PPARGC1A protein] (PMID 20123618)
- [the compound results in increased activity of PPARA protein] which results in decreased abundance of Triglycerides (PMID 19772884)
- [the compound results in increased activity of PPARA protein] which results in increased abundance of Hydroxyprogesterones (PMID 20032461)
- [the compound results in increased activity of PPARA protein] which results in increased expression of TRIB3 mRNA (PMID 19593819)
- the compound results in increased activity of [RXRA protein binds to PPARA protein] (PMID 15997096)
- the compound results in increased expression of and results in increased activity of PPARA protein (PMID 21300114)
- PPARA affects the reaction [[the compound co-treated with etomoxir] results in increased expression of UCP3 protein] (PMID 16306367)
- PPARA gene mutant form inhibits the reaction [the compound results in increased expression of SCD1 mRNA] (PMID 28049043)
- PPARA gene mutant form results in increased susceptibility to the compound (PMID 25949234)
- PPARA protein affects the reaction [[Picryl Chloride co-treated with the compound] results in decreased expression of TNF protein] (PMID 17371993)
- PPARA protein affects the reaction [the compound affects the expression of TUBB2A mRNA] (PMID 20059764)
- PPARA protein affects the reaction [the compound inhibits the reaction [1-Naphthylisothiocyanate results in increased expression of SAA1 mRNA]] (PMID 27853831)
- PPARA protein affects the reaction [the compound inhibits the reaction [1-Naphthylisothiocyanate results in increased expression of SAA2 mRNA]] (PMID 27853831)
- PPARA protein affects the reaction [the compound inhibits the reaction [1-Naphthylisothiocyanate results in increased phosphorylation of STAT3 protein]] (PMID 27853831)
- PPARA protein affects the reaction [the compound results in decreased expression of PPIB mRNA] (PMID 21318169)
- PPARA protein affects the reaction [the compound results in decreased expression of PPP3CA mRNA] (PMID 21318169)
- PPARA protein affects the reaction [the compound results in decreased expression of PRKAB1 mRNA] (PMID 21318169)
- PPARA protein affects the reaction [the compound results in decreased expression of PRLR mRNA] (PMID 16221962)
- PPARA protein affects the reaction [the compound results in decreased expression of PRM1 mRNA] (PMID 17950772)
- PPARA protein affects the reaction [the compound results in decreased expression of PSMB10 mRNA] (PMID 21318169)
- PPARA protein affects the reaction [the compound results in decreased expression of PSMB8 mRNA] (PMID 21318169)
- PPARA protein affects the reaction [the compound results in decreased expression of PSMB9 mRNA] (PMID 21318169)
- PPARA protein affects the reaction [the compound results in decreased expression of RGS16 mRNA] (PMID 16221962)
- PPARA protein affects the reaction [the compound results in decreased expression of RNF144B mRNA] (PMID 21318169)
- PPARA protein affects the reaction [the compound results in decreased expression of RNF19B mRNA] (PMID 21318169)
- PPARA protein affects the reaction [the compound results in decreased expression of SAA2 mRNA] (PMID 17321000)
- PPARA protein affects the reaction [the compound results in decreased expression of SAA4 mRNA] (PMID 17321000)
- PPARA protein affects the reaction [the compound results in decreased expression of SAE1 mRNA] (PMID 21318169)
- PPARA protein affects the reaction [the compound results in decreased expression of SEC63 mRNA] (PMID 21318169)
- PPARA protein affects the reaction [the compound results in decreased expression of SMPD3 mRNA] (PMID 21318169)
- PPARA protein affects the reaction [the compound results in decreased expression of SOCS4 mRNA] (PMID 21318169)
- PPARA protein affects the reaction [the compound results in decreased expression of SOCS5 mRNA] (PMID 21318169)
- PPARA protein affects the reaction [the compound results in decreased expression of SOCS7 mRNA] (PMID 21318169)
- PPARA protein affects the reaction [the compound results in decreased expression of SPSB4 mRNA] (PMID 21318169)
- PPARA protein affects the reaction [the compound results in decreased expression of STAT2 mRNA] (PMID 17321000)
- PPARA protein affects the reaction [the compound results in decreased expression of STAT3 mRNA] (PMID 17321000)
- PPARA protein affects the reaction [the compound results in decreased expression of STEAP4 mRNA] (PMID 17321000)
- PPARA protein affects the reaction [the compound results in decreased expression of SULT1A1 mRNA] (PMID 21318169)
- PPARA protein affects the reaction [the compound results in decreased expression of SULT3A1 mRNA] (PMID 16221962)
- PPARA protein affects the reaction [the compound results in decreased expression of SYVN1 mRNA] (PMID 21318169)
- PPARA protein affects the reaction [the compound results in decreased expression of TRIM11 mRNA] (PMID 21318169)
- PPARA protein affects the reaction [the compound results in decreased expression of TRIP12 mRNA] (PMID 21318169)
- PPARA protein affects the reaction [the compound results in decreased expression of UBA5 mRNA] (PMID 21318169)
- PPARA protein affects the reaction [the compound results in decreased expression of UBR2 mRNA] (PMID 21318169)
- PPARA protein affects the reaction [the compound results in decreased expression of USP12 mRNA] (PMID 21318169)
- PPARA protein affects the reaction [the compound results in decreased expression of USP21 mRNA] (PMID 21318169)
- PPARA protein affects the reaction [the compound results in decreased expression of USP36 mRNA] (PMID 21318169)
- PPARA protein affects the reaction [the compound results in decreased expression of USP39 mRNA] (PMID 21318169)
- PPARA protein affects the reaction [the compound results in decreased expression of USP42 mRNA] (PMID 21318169)
- PPARA protein affects the reaction [the compound results in decreased expression of WSB1 mRNA] (PMID 21318169)
- PPARA protein affects the reaction [the compound results in increased abundance of alpha-(4-pyridyl-1-oxide)-N-tert-butylnitrone] (PMID 17210446)
- PPARA protein affects the reaction [the compound results in increased cleavage of SREBF1 protein] (PMID 15777286)
- PPARA protein affects the reaction [the compound results in increased expression of PPIC mRNA] (PMID 21318169)
- PPARA protein affects the reaction [the compound results in increased expression of PPIF mRNA] (PMID 21318169)
- PPARA protein affects the reaction [the compound results in increased expression of PPIH mRNA] (PMID 21318169)
- PPARA protein affects the reaction [the compound results in increased expression of PPIL1 mRNA] (PMID 21318169)
- PPARA protein affects the reaction [the compound results in increased expression of PPP1R15B mRNA] (PMID 21318169)
- PPARA protein affects the reaction [the compound results in increased expression of PPWD1 mRNA] (PMID 21318169)
- PPARA protein affects the reaction [the compound results in increased expression of PSMA5 mRNA] (PMID 21318169)
- PPARA protein affects the reaction [the compound results in increased expression of PSMA7 mRNA] (PMID 21318169)
- PPARA protein affects the reaction [the compound results in increased expression of PSMB4 mRNA] (PMID 21318169)
- PPARA protein affects the reaction [the compound results in increased expression of PSMD13 mRNA] (PMID 21318169)
- PPARA protein affects the reaction [the compound results in increased expression of PSMD14 mRNA] (PMID 21318169)
- PPARA protein affects the reaction [the compound results in increased expression of PSMD1 mRNA] (PMID 21318169)
- PPARA protein affects the reaction [the compound results in increased expression of PSMD3 mRNA] (PMID 21318169)
- PPARA protein affects the reaction [the compound results in increased expression of PSMD4 mRNA] (PMID 21318169)
- PPARA protein affects the reaction [the compound results in increased expression of PSME1 mRNA] (PMID 21318169)
- PPARA protein affects the reaction [the compound results in increased expression of PSMF1 mRNA] (PMID 21318169)
- PPARA protein affects the reaction [the compound results in increased expression of RABGEF1 mRNA] (PMID 21318169)
- PPARA protein affects the reaction [the compound results in increased expression of RAD18 mRNA] (PMID 21318169)
- PPARA protein affects the reaction [the compound results in increased expression of RFFL mRNA] (PMID 21318169)
- PPARA protein affects the reaction [the compound results in increased expression of RHOU mRNA] (PMID 16221962)
- PPARA protein affects the reaction [the compound results in increased expression of RNF11 mRNA] (PMID 21318169)
- PPARA protein affects the reaction [the compound results in increased expression of RNF138 mRNA] (PMID 21318169)
- PPARA protein affects the reaction [the compound results in increased expression of RNF144A mRNA] (PMID 21318169)
- PPARA protein affects the reaction [the compound results in increased expression of SACS mRNA] (PMID 21318169)
- PPARA protein affects the reaction [the compound results in increased expression of SC5D mRNA] (PMID 15777286)
- PPARA protein affects the reaction [the compound results in increased expression of SCD1 mRNA] (PMID 12782154, 15777286)
- PPARA protein affects the reaction [the compound results in increased expression of SENP2 mRNA] (PMID 21318169)

Compound: pirinixic acid (MeSH C006253)
